L-asparagine biosynthesis in Ureaplasma urealyticum serovar 10 (strain ATCC 33699 / Western)

Class: Amino-acid biosynthesis

Sub-pathway: L-asparagine from L-aspartate (ammonia route)
Step 1 of 1: Aspartate--ammonia ligase, gene asnA (UUR10_0372), UniProt B5ZBH5, EC 6.3.1.1
  L-aspartate + NH4(+) + ATP = L-asparagine + AMP + diphosphate + H(+) [RHEA:11372]
  Location: Cytoplasm
  Evidence for the pathway: by sequence model
